Reaction: (5Z,8Z,11Z,14Z)-eicosatetraenoate (MNXM1107770) [side 1] + H(+) (MNXM1) [side 2] + ADP (MNXM40333) [side 2] + phosphate (MNXM9) [side 2] = (5Z,8Z,11Z,14Z)-eicosatetraenoate (MNXM1107770) [side 2] + ATP (MNXM3) [side 2] + H2O (WATER) [side 2]
Mass and charge balanced. Transport between compartments.
Compounds:
- (5Z,8Z,11Z,14Z)-eicosatetraenoate (MNXM1107770; chebi:32395), C20H31O2, charge -1, SMILES CCCCC/C=C\C/C=C\C/C=C\C/C=C\CCCC(=O)[O-]
- H(+) (MNXM1; mnx:PROTON), H, charge 1, SMILES [H+]
- ADP (MNXM40333; chebi:456216), C10H12N5O10P2, charge -3, SMILES NC1=NC=NC2=C1N=CN2[C@@H]1O[C@H](COP(=O)([O-])OP(=O)([O-])[O-])[C@@H](O)[C@H]1O
- phosphate (MNXM9; chebi:43474), HO4P, charge -2, SMILES [H]OP(=O)([O-])[O-]
- ATP (MNXM3; chebi:30616), C10H12N5O13P3, charge -4, SMILES NC1=NC=NC2=C1N=CN2[C@@H]1O[C@H](COP(=O)([O-])OP(=O)([O-])OP(=O)([O-])[O-])[C@@H](O)[C@H]1O
- H2O (WATER; mnx:WATER), H2O, charge 0, SMILES [H]O[H]

The same reaction in each source database:
- BiGG: ADP C10H12N5O10P2 [cytosol] + H+ [cytosol] + Phosphate [cytosol] + Arachidonic acid [extracellular] = ATP C10H12N5O13P3 [cytosol] + H2O H2O [cytosol] + Arachidonic acid [cytosol]
- BiGG: ADP C10H12N5O10P2 [cytosol] + H+ [cytosol] + Phosphate [cytosol] + Arachidonic acid [peroxisome] = ATP C10H12N5O13P3 [cytosol] + H2O H2O [cytosol] + Arachidonic acid [cytosol]
- VMH: Water [cytosol] + ATP [cytosol] + arachidonate [cytosol] => h [cytosol] + ADP [cytosol] + hydrogenphosphate [cytosol] + arachidonate [extracellular]
- VMH: Water [cytosol] + ATP [cytosol] + arachidonate [cytosol] => h [cytosol] + ADP [cytosol] + hydrogenphosphate [cytosol] + arachidonate [peroxisome]

Names: ATP-binding Cassette (ABC)
EC numbers: 3.A.1.203.3; 3.A.1.211.1
Source identifiers: BiGG r1514, BiGG r2497, VMH r1514, VMH r2497
MetaNetX MNXR105486
